Curated chemical-gene interactions, Comparative Toxicogenomics Database (part 19 of 19)
Organism: Rattus norvegicus

- the compound results in increased response to oxidative stress, in Saliva (PMID 12927907)
- Sildenafil Citrate inhibits the reaction [the compound results in increased response to oxidative stress], in Saliva (PMID 12927907)
- Theophylline inhibits the reaction [the compound results in increased response to oxidative stress], in Saliva (PMID 12927907)
- the compound results in increased secretion by tissue, in Lung, Mucous Membrane (PMID 38759447)
- [Magnesium co-treated with Vitamin D] inhibits the reaction [the compound results in increased secretion by tissue], in Lung, Mucous Membrane (PMID 38759447)
- Vitamin D inhibits the reaction [the compound results in increased secretion by tissue], in Lung, Mucous Membrane (PMID 38759447)
- 1H-(1,2,4)oxadiazolo(4,3-a)quinoxalin-1-one inhibits the reaction [[the compound Chloride results in increased abundance of the compound] which results in decreased smooth muscle contraction], in Myometrium (PMID 27164925)
- 9-(tetrahydro-2-furyl)-adenine inhibits the reaction [[the compound Chloride results in increased abundance of the compound] which results in decreased smooth muscle contraction], in Myometrium (PMID 27164925)
- [the compound Chloride results in increased abundance of the compound] inhibits the reaction [3-Pyridinecarboxylic acid, 1,4-dihydro-2,6-dimethyl-5-nitro-4-(2-(trifluoromethyl)phenyl)-, Methyl ester results in increased smooth muscle contraction], in Myometrium (PMID 27164925)
- [the compound Chloride results in increased abundance of the compound] inhibits the reaction [Calcium Chloride results in increased smooth muscle contraction], in Myometrium (PMID 27164925)
- [the compound Chloride results in increased abundance of the compound] promotes the reaction [Albuterol inhibits the reaction [Dinoprost results in increased smooth muscle contraction]], in Myometrium (PMID 27164925)
- [the compound Chloride results in increased abundance of the compound] promotes the reaction [Phenylephrine inhibits the reaction [Dinoprost results in increased smooth muscle contraction]], in Myometrium (PMID 27164925)
- [the compound Chloride results in increased abundance of the compound] which results in decreased smooth muscle contraction, in Myometrium (PMID 27164925)
- NG-Nitroarginine Methyl Ester inhibits the reaction [[the compound Chloride results in increased abundance of the compound] which results in decreased smooth muscle contraction], in Myometrium (PMID 27164925)
- the compound affects spermatogenesis, in Seminiferous Tubules (PMID 39536426)
- [the compound Chloride results in increased abundance of the compound] which results in decreased spermatogenesis, in Seminiferous Tubules (PMID 31654709)
- [the compound Chloride results in increased abundance of the compound] which results in decreased spermatogenesis, in Testis (PMID 32781062)
- [the compound Chloride results in increased abundance of the compound] which results in decreased spermatogenesis, in Epididymis (PMID 38841432)
- [the compound Chloride results in increased abundance of the compound] which results in decreased spermatogenesis, in Epididymis, Spermatozoa (PMID 29527696)
- the compound results in decreased spermatogenesis, in Testis (PMID 20137407, 33453244)
- the compound results in decreased spermatogenesis, in Seminiferous Tubules, Spermatozoa (PMID 32347499)
- the compound results in decreased spermatogenesis, in Seminiferous Tubules (PMID 33372294)
- Caffeine inhibits the reaction [the compound results in decreased spermatogenesis], in Seminiferous Tubules (PMID 33372294)
- Curcumin inhibits the reaction [[the compound Chloride results in increased abundance of the compound] which results in decreased spermatogenesis], in Epididymis (PMID 38841432)
- diallyl disulfide inhibits the reaction [the compound affects spermatogenesis], in Seminiferous Tubules (PMID 39536426)
- Quercetin inhibits the reaction [the compound results in decreased spermatogenesis], in Seminiferous Tubules, Spermatozoa (PMID 32347499)
- royal jelly inhibits the reaction [[the compound Chloride results in increased abundance of the compound] which results in decreased spermatogenesis], in Epididymis, Spermatozoa (PMID 29527696)
- [Selenium co-treated with retinol acetate co-treated with Ascorbic Acid co-treated with alpha-Tocopherol] inhibits the reaction [the compound results in decreased spermatogenesis], in Seminiferous Tubules (PMID 33372294)
- Sitagliptin Phosphate inhibits the reaction [the compound results in decreased spermatogenesis], in Testis (PMID 33453244)
- wogonin inhibits the reaction [[the compound Chloride results in increased abundance of the compound] which results in decreased spermatogenesis], in Testis (PMID 32781062)
- [the compound Chloride results in increased abundance of the compound] which results in decreased sperm motility, in Testis (PMID 32781062)
- [the compound Chloride results in increased abundance of the compound] which results in decreased sperm motility, in Epididymis, Spermatozoa (PMID 29527696)
- [the compound Chloride results in increased abundance of the compound] which results in decreased sperm motility, in Testis, Spermatozoa (PMID 33604374)
- the compound results in decreased sperm motility, in Testis (PMID 33453244)
- royal jelly inhibits the reaction [[the compound Chloride results in increased abundance of the compound] which results in decreased sperm motility], in Epididymis, Spermatozoa (PMID 29527696)
- Sitagliptin Phosphate inhibits the reaction [the compound results in decreased sperm motility], in Testis (PMID 33453244)
- Vitamin E inhibits the reaction [[the compound Chloride results in increased abundance of the compound] which results in decreased sperm motility], in Testis, Spermatozoa (PMID 33604374)
- wogonin inhibits the reaction [[the compound Chloride results in increased abundance of the compound] which results in decreased sperm motility], in Testis (PMID 32781062)
- the compound affects succinate dehydrogenase activity, in Liver (PMID 20143725)
- [the compound affects tricarboxylic acid cycle] which results in decreased succinate dehydrogenase activity, in Kidney (PMID 37342552)
- the compound results in decreased succinate dehydrogenase activity, in Kidney (PMID 37342552)
- pinostrobin inhibits the reaction [[the compound affects tricarboxylic acid cycle] which results in decreased succinate dehydrogenase activity], in Kidney (PMID 37342552)
- pinostrobin inhibits the reaction [the compound results in decreased succinate dehydrogenase activity], in Kidney (PMID 37342552)
- the compound results in decreased succinate dehydrogenase (ubiquinone) activity, in Kidney, Mitochondria (PMID 37342552)
- pinostrobin inhibits the reaction [the compound results in decreased succinate dehydrogenase (ubiquinone) activity], in Kidney, Mitochondria (PMID 37342552)
- agomelatine inhibits the reaction [[the compound Chloride results in increased abundance of the compound] which results in decreased superoxide dismutase activity], in Heart (PMID 36356678)
- agomelatine inhibits the reaction [[the compound Chloride results in increased abundance of the compound] which results in decreased superoxide dismutase activity], in Testis (PMID 36356678)
- agomelatine inhibits the reaction [[the compound Chloride results in increased abundance of the compound] which results in decreased superoxide dismutase activity], in Lung (PMID 37819390)
- bergenin inhibits the reaction [the compound results in decreased superoxide dismutase activity], in Kidney (PMID 37949422)
- [cadmium acetate results in increased abundance of the compound] which results in decreased superoxide dismutase activity, in Testis (PMID 33404196)
- the compound affects superoxide dismutase activity, in Stomach (PMID 26051590)
- the compound affects superoxide dismutase activity, in Kidney Tubules, Proximal, Cell Line, Transformed (PMID 38289529)
- [the compound Chloride results in increased abundance of the compound] which results in decreased superoxide dismutase activity, in Liver (PMID 31639282, 36718047)
- [the compound Chloride results in increased abundance of the compound] which results in decreased superoxide dismutase activity, in Hippocampus (PMID 35489423)
- [the compound Chloride results in increased abundance of the compound] which results in decreased superoxide dismutase activity, in Kidney (PMID 30696534, 34510229)
- [the compound Chloride results in increased abundance of the compound] which results in decreased superoxide dismutase activity, in Cerebral Cortex (PMID 35489423)
- [the compound Chloride results in increased abundance of the compound] which results in decreased superoxide dismutase activity, in Heart (PMID 36356678)
- [the compound Chloride results in increased abundance of the compound] which results in decreased superoxide dismutase activity, in Testis (PMID 32781062, 36356678, 38841432)
- [the compound Chloride results in increased abundance of the compound] which results in decreased superoxide dismutase activity, in Erythrocytes, Membranes (PMID 26089033)
- [the compound Chloride results in increased abundance of the compound] which results in decreased superoxide dismutase activity, in Lung (PMID 37819390)
- [the compound co-treated with Plant Preparations] results in increased superoxide dismutase activity, in Heart (PMID 22995158)
- the compound results in decreased superoxide dismutase activity, in Kidney (PMID 37224935, 37342552, 37949422)
- the compound results in decreased superoxide dismutase activity, in Testis (PMID 15055539, 32347499, 39536426)
- the compound results in decreased superoxide dismutase activity, in Heart (PMID 23543441)
- the compound results in decreased superoxide dismutase activity, in Liver, Fibroblasts, Cell Line (PMID 23577223)
- the compound results in decreased superoxide dismutase activity, in Liver (PMID 35714484, 37886005, 38238535)
- the compound results in decreased superoxide dismutase activity, in Heart Ventricles (PMID 34237468)
- the compound results in decreased superoxide dismutase activity, in Brain (PMID 35316447)
- the compound results in decreased superoxide dismutase activity, in Parotid Gland (PMID 39522715)
- the compound results in increased superoxide dismutase activity, in Erythrocytes (PMID 19778222)
- carvacrol inhibits the reaction [the compound results in decreased superoxide dismutase activity], in Brain (PMID 35316447)
- Curcumin inhibits the reaction [[the compound Chloride results in increased abundance of the compound] which results in decreased superoxide dismutase activity], in Testis (PMID 38841432)
- dendropanoxide inhibits the reaction [[the compound Chloride results in increased abundance of the compound] which results in decreased superoxide dismutase activity], in Liver (PMID 36718047)
- diallyl disulfide inhibits the reaction [the compound results in decreased superoxide dismutase activity], in Testis (PMID 39536426)
- Fatty Acids, Omega-3 inhibits the reaction [[[nickel chloride results in increased abundance of Nickel] co-treated with [the compound Chloride results in increased abundance of the compound]] results in decreased superoxide dismutase activity], in Liver (PMID 31639282)
- Fatty Acids, Omega-3 inhibits the reaction [[[nickel chloride results in increased abundance of Nickel] co-treated with [the compound Chloride results in increased abundance of the compound]] results in decreased superoxide dismutase activity], in Kidney (PMID 31639282)
- Gallic Acid inhibits the reaction [the compound results in decreased superoxide dismutase activity], in Heart Ventricles (PMID 34237468)
- Gallic Acid inhibits the reaction [the compound results in decreased superoxide dismutase activity], in Liver (PMID 37886005)
- Grape Seed Proanthocyanidins inhibits the reaction [[the compound Chloride results in increased abundance of the compound] which results in decreased superoxide dismutase activity], in Erythrocytes, Membranes (PMID 26089033)
- icariin inhibits the reaction [the compound results in decreased superoxide dismutase activity], in Kidney (PMID 39197519)
- morin inhibits the reaction [the compound results in decreased superoxide dismutase activity], in Liver (PMID 38238535)
- [[nickel chloride results in increased abundance of Nickel] co-treated with [the compound Chloride results in increased abundance of the compound]] results in decreased superoxide dismutase activity, in Liver (PMID 31639282)
- [[nickel chloride results in increased abundance of Nickel] co-treated with [the compound Chloride results in increased abundance of the compound]] results in decreased superoxide dismutase activity, in Kidney (PMID 31639282)
- pinostrobin inhibits the reaction [the compound results in decreased superoxide dismutase activity], in Kidney (PMID 37342552)
- puerarin inhibits the reaction [[cadmium acetate results in increased abundance of the compound] which results in decreased superoxide dismutase activity], in Testis (PMID 33404196)
- Quercetin inhibits the reaction [the compound results in decreased superoxide dismutase activity], in Heart (PMID 23543441)
- Quercetin inhibits the reaction [the compound results in decreased superoxide dismutase activity], in Testis (PMID 32347499)
- Quercetin inhibits the reaction [the compound results in decreased superoxide dismutase activity], in Liver (PMID 35714484)
- TEMPOL-H inhibits the reaction [the compound results in decreased superoxide dismutase activity], in Parotid Gland (PMID 39522715)
- wogonin inhibits the reaction [[the compound Chloride results in increased abundance of the compound] which results in decreased superoxide dismutase activity], in Testis (PMID 32781062)
- agomelatine inhibits the reaction [[[the compound Chloride results in increased abundance of the compound] which affects testosterone biosynthetic process] which results in decreased abundance of Testosterone], in Serum (PMID 36356678)
- [cadmium acetate results in increased abundance of the compound] which affects testosterone biosynthetic process, in Serum (PMID 33404196)
- [[cadmium acetate results in increased abundance of the compound] which affects testosterone biosynthetic process] which results in decreased abundance of Testosterone, in Serum (PMID 33404196)
- the compound affects testosterone biosynthetic process, in Serum (PMID 33453244)
- the compound affects testosterone biosynthetic process, in Testis (PMID 33372294)
- [the compound affects testosterone biosynthetic process] which results in decreased abundance of Testosterone, in Serum (PMID 33453244)
- [the compound affects testosterone biosynthetic process] which results in decreased abundance of Testosterone, in Testis (PMID 33372294)
- [the compound Chloride results in increased abundance of the compound] which affects testosterone biosynthetic process, in Serum (PMID 26935153, 29527696, 31654709)
- [[the compound Chloride results in increased abundance of the compound] which affects testosterone biosynthetic process] which affects the abundance of Testosterone, in Serum (PMID 31654709)
- [[the compound Chloride results in increased abundance of the compound] which affects testosterone biosynthetic process] which results in decreased abundance of Testosterone, in Serum (PMID 26935153, 29527696, 36356678)
- [the compound Chloride results in increased abundance of the compound] which results in decreased testosterone biosynthetic process, in Serum (PMID 32781062)
- [[the compound Chloride results in increased abundance of the compound] which results in decreased testosterone biosynthetic process] which results in decreased abundance of Testosterone, in Serum (PMID 32781062)
- Caffeine inhibits the reaction [[the compound affects testosterone biosynthetic process] which results in decreased abundance of Testosterone], in Testis (PMID 33372294)
- Grape Seed Extract inhibits the reaction [[[the compound Chloride results in increased abundance of the compound] which affects testosterone biosynthetic process] which results in decreased abundance of Testosterone], in Serum (PMID 26935153)
- puerarin inhibits the reaction [[[cadmium acetate results in increased abundance of the compound] which affects testosterone biosynthetic process] which results in decreased abundance of Testosterone], in Serum (PMID 33404196)
- royal jelly inhibits the reaction [[[the compound Chloride results in increased abundance of the compound] which affects testosterone biosynthetic process] which results in decreased abundance of Testosterone], in Serum (PMID 29527696)
- [Selenium co-treated with retinol acetate co-treated with Ascorbic Acid co-treated with alpha-Tocopherol] inhibits the reaction [[the compound affects testosterone biosynthetic process] which results in decreased abundance of Testosterone], in Testis (PMID 33372294)
- Sitagliptin Phosphate inhibits the reaction [[the compound affects testosterone biosynthetic process] which results in decreased abundance of Testosterone], in Serum (PMID 33453244)
- wogonin inhibits the reaction [[[the compound Chloride results in increased abundance of the compound] which results in decreased testosterone biosynthetic process] which results in decreased abundance of Testosterone], in Serum (PMID 32781062)
- [the compound Chloride results in increased abundance of the compound] which affects testosterone secretion, in Serum (PMID 31654709)
- [the compound Chloride results in increased abundance of the compound] which results in decreased testosterone secretion, in Serum (PMID 35121256)
- the compound results in decreased thioredoxin-disulfide reductase activity, in Erythrocytes (PMID 29975440)
- [the compound Chloride results in increased abundance of the compound] which affects thyroid hormone metabolic process, in Thyroid Gland (PMID 38712533)
- [[the compound Chloride results in increased abundance of the compound] which affects thyroid hormone metabolic process] which results in increased abundance of Thyroxine, in Thyroid Gland (PMID 38712533)
- [the compound co-treated with Lead co-treated with Arsenic co-treated with Mercury co-treated with Chromium co-treated with Nickel] affects thyroid hormone metabolic process, in Serum (PMID 38797200)
- [[the compound co-treated with Lead co-treated with Arsenic co-treated with Mercury co-treated with Chromium co-treated with Nickel] affects thyroid hormone metabolic process] which affects the abundance of Thyroxine, in Serum (PMID 38797200)
- [[the compound co-treated with Lead co-treated with Arsenic co-treated with Mercury co-treated with Chromium co-treated with Nickel] affects thyroid hormone metabolic process] which affects the abundance of Triiodothyronine, in Serum (PMID 38797200)
- [Zinc co-treated with Copper co-treated with Manganese co-treated with Potassium Dichromate co-treated with Nickel co-treated with the compound co-treated with Lead co-treated with Mercury] affects thyroid hormone metabolic process, in Serum (PMID 30090589)
- [[Zinc co-treated with Copper co-treated with Manganese co-treated with Potassium Dichromate co-treated with Nickel co-treated with the compound co-treated with Lead co-treated with Mercury] affects thyroid hormone metabolic process] which results in increased abundance of Thyroxine, in Serum (PMID 30090589)
- [the compound Chloride results in increased abundance of the compound] which results in decreased tight junction organization, in Intestines (PMID 31390532)
- Chlorogenic Acid inhibits the reaction [[the compound Chloride results in increased abundance of the compound] which results in decreased tight junction organization], in Intestines (PMID 31390532)
- the compound affects transport across blood-brain barrier, in Blood-Brain Barrier (PMID 36641952)
- [the compound affects transport across blood-brain barrier] which results in decreased transport of Lead, in Blood-Brain Barrier (PMID 36641952)
- [Mercury affects transport across blood-brain barrier] which results in decreased transport of the compound, in Blood-Brain Barrier (PMID 36641952)
- the compound affects tricarboxylic acid cycle, in Kidney (PMID 37342552)
- pinostrobin inhibits the reaction [the compound affects tricarboxylic acid cycle], in Kidney (PMID 37342552)
- the compound results in increased triglyceride biosynthetic process, in Heart (PMID 23543441)
- myricetin inhibits the reaction [[Streptozocin co-treated with the compound] results in increased triglyceride biosynthetic process], in Plasma (PMID 25240712)
- myricetin inhibits the reaction [[Streptozocin co-treated with the compound] results in increased triglyceride biosynthetic process], in Kidney (PMID 25240712)
- myricetin inhibits the reaction [[Streptozocin co-treated with the compound] results in increased triglyceride biosynthetic process], in Liver (PMID 25240712)
- Quercetin inhibits the reaction [the compound results in increased triglyceride biosynthetic process], in Heart (PMID 23543441)
- [Streptozocin co-treated with the compound] results in increased triglyceride biosynthetic process, in Plasma (PMID 25240712)
- [Streptozocin co-treated with the compound] results in increased triglyceride biosynthetic process, in Kidney (PMID 25240712)
- [Streptozocin co-treated with the compound] results in increased triglyceride biosynthetic process, in Liver (PMID 25240712)
- [[the compound Chloride co-treated with the compound] affects triglyceride metabolic process] which results in increased abundance of Triglycerides, in Serum (PMID 36718047)
- [the compound Chloride results in increased abundance of the compound] which affects triglyceride metabolic process, in Serum (PMID 33280922, 36718047)
- [[the compound Chloride results in increased abundance of the compound] which affects triglyceride metabolic process] which results in increased abundance of Triglycerides, in Serum (PMID 33280922)
- dendropanoxide inhibits the reaction [[[the compound Chloride co-treated with the compound] affects triglyceride metabolic process] which results in increased abundance of Triglycerides], in Serum (PMID 36718047)
- Silymarin inhibits the reaction [[[the compound Chloride co-treated with the compound] affects triglyceride metabolic process] which results in increased abundance of Triglycerides], in Serum (PMID 36718047)
- [the compound Chloride results in increased abundance of the compound] which results in increased tryptophan 2,3-dioxygenase activity, in Cerebral Cortex (PMID 35489423)
- [the compound Chloride results in increased abundance of the compound] which results in increased tryptophan 2,3-dioxygenase activity, in Hippocampus (PMID 35489423)
- the compound results in increased tubulin deacetylation, in Cerebral Cortex, Neurons, Cells, Cultured (PMID 26582496)
- the compound results in decreased ubiquinol-cytochrome-c reductase activity, in Kidney, Mitochondria (PMID 37342552)
- pinostrobin inhibits the reaction [the compound results in decreased ubiquinol-cytochrome-c reductase activity], in Kidney, Mitochondria (PMID 37342552)
- the compound affects urate metabolic process, in Serum (PMID 36052148)
- [the compound affects urate metabolic process] which results in increased abundance of Uric Acid, in Serum (PMID 36052148)
- Quercetin inhibits the reaction [[the compound affects urate metabolic process] which results in increased abundance of Uric Acid], in Serum (PMID 36052148)
- [the compound Chloride results in increased abundance of the compound] which affects urea cycle, in Serum (PMID 31639282)
- [[the compound Chloride results in increased abundance of the compound] which affects urea cycle] which results in increased abundance of Urea, in Serum (PMID 31639282)
- Fatty Acids, Omega-3 inhibits the reaction [[[[nickel chloride results in increased abundance of Nickel] co-treated with [the compound Chloride results in increased abundance of the compound]] affects urea cycle] which results in increased abundance of Urea], in Serum (PMID 31639282)
- [[nickel chloride results in increased abundance of Nickel] co-treated with [the compound Chloride results in increased abundance of the compound]] affects urea cycle, in Serum (PMID 31639282)
- [[[nickel chloride results in increased abundance of Nickel] co-treated with [the compound Chloride results in increased abundance of the compound]] affects urea cycle] which results in increased abundance of Urea, in Serum (PMID 31639282)
- bergenin inhibits the reaction [[the compound affects urea metabolic process] which results in increased abundance of Urea], in Blood (PMID 37949422)
- the compound affects urea metabolic process, in Blood (PMID 37949422)
- the compound affects urea metabolic process, in Kidney (PMID 37342552)
- the compound affects urea metabolic process, in Serum (PMID 37224935)
- [the compound affects urea metabolic process] which results in increased abundance of Urea, in Blood (PMID 37949422)
- [the compound affects urea metabolic process] which results in increased abundance of Urea, in Kidney (PMID 37342552)
- [the compound affects urea metabolic process] which results in increased abundance of Urea, in Serum (PMID 37224935)
- chrysin inhibits the reaction [[the compound affects urea metabolic process] which results in increased abundance of Urea], in Serum (PMID 37224935)
- pinostrobin inhibits the reaction [[the compound affects urea metabolic process] which results in increased abundance of Urea], in Kidney (PMID 37342552)
- 2-(4-morpholinyl)-8-phenyl-4H-1-benzopyran-4-one inhibits the reaction [the compound results in increased vacuole organization], in Kidney Tubules, Proximal, Cell Line (PMID 27658547)
- ATG5 protein affects the reaction [the compound results in increased vacuole organization], in Kidney Tubules, Proximal, Cell Line (PMID 27658547)
- [the compound Chloride results in increased abundance of the compound] which results in increased vacuole organization, in Granulosa Cells (PMID 33652105)
- [the compound Chloride results in increased abundance of the compound] which results in increased vacuole organization, in Hippocampus (PMID 35489423)
- [the compound Chloride results in increased abundance of the compound] which results in increased vacuole organization, in Hepatocytes, Cytoplasm (PMID 38712533)
- the compound results in increased vacuole organization, in Kidney Tubules, Proximal, Cell Line (PMID 27658547)
- HMOX1 protein affects the reaction [the compound results in increased vacuole organization], in Kidney Tubules, Proximal, Cell Line (PMID 27658547)
- rottlerin promotes the reaction [the compound results in increased vacuole organization], in Kidney Tubules, Proximal, Cell Line (PMID 27658547)
- the compound inhibits the reaction [[Halothane co-treated with Oxygen deficiency] inhibits the reaction [Serotonin results in increased vasoconstriction]], in Pulmonary Artery (PMID 11736687)
- the compound promotes the reaction [Phenylephrine results in increased vasoconstriction], in Aorta (PMID 23973752)
- [Calcium co-treated with Oxygen co-treated with the compound] promotes the reaction [Serotonin results in increased vasoconstriction], in Pulmonary Artery (PMID 11736687)
- the compound results in decreased vitamin E biosynthetic process, in Heart (PMID 23543441)
- Quercetin inhibits the reaction [the compound results in decreased vitamin E biosynthetic process], in Heart (PMID 23543441)
- [the compound Chloride results in increased abundance of the compound] which affects vitamin E metabolic process, in Plasma (PMID 26089033)
- [[the compound Chloride results in increased abundance of the compound] which affects vitamin E metabolic process] which results in decreased abundance of Vitamin E, in Plasma (PMID 26089033)
- Grape Seed Proanthocyanidins inhibits the reaction [[[the compound Chloride results in increased abundance of the compound] which affects vitamin E metabolic process] which results in decreased abundance of Vitamin E], in Plasma (PMID 26089033)

Compound: Cadmium (MeSH D002104)
